(5Z,13E)-(15S)-9alpha,11alpha,15-trihydroxyprosta-5,13-dienoate:NAD+ 15-oxidoreductase
KEGG reaction R02683

## Equation
Prostaglandin F2alpha + NAD+ <=> 15-Keto-prostaglandin F2alpha + NADH + H+

## Compounds
NAD+ (C00003, C21H28N7O14P2)
NADH (C00004, C21H29N7O14P2)
H+ (C00080, H)
Prostaglandin F2alpha (C00639, C20H34O5)
15-Keto-prostaglandin F2alpha (C05960, C20H32O5)

## Substrate-product pairs
NAD+ / NADH (RC00001)
Prostaglandin F2alpha / 15-Keto-prostaglandin F2alpha (RC00241)

## Pathways
Arachidonic acid metabolism (map00590)

## Enzymes
15-hydroxyprostaglandin dehydrogenase (NAD+) (EC 1.1.1.141)
15-hydroxyprostaglandin-D dehydrogenase (NADP+) (EC 1.1.1.196)

## Orthologs
15-hydroxyprostaglandin dehydrogenase (NAD) (HPGD, K00069): human HPGD
